MNXR158544: Carnitine O-Palmitoyltransferase

Reaction: (5Z)-tetradecenoyl-CoA + (R)-carnitine = CoA + Tetradecenoylcarnitine(9)
Mass and charge balanced.
Compounds:
- (5Z)-tetradecenoyl-CoA (MNXM1101197; chebi:84650), C35H56N7O17P3S, charge -4, SMILES CCCCCCCC/C=C\CCCC(=O)SCCNC(=O)CCNC(=O)[C@H](O)C(C)(C)COP(=O)([O-])OP(=O)([O-])OC[C@H]1O[C@@H](N2C=NC3=C2N=CN=C3N)[C@H](O)[C@@H]1OP(=O)([O-])[O-]
- (R)-carnitine (MNXM1105737; chebi:16347), C7H15NO3, charge 0, SMILES C[N+](C)(C)C[C@H](O)CC(=O)[O-]
- CoA (MNXM727276; chebi:57287), C21H32N7O16P3S, charge -4, SMILES CC(C)(COP(=O)([O-])OP(=O)([O-])OC[C@H]1O[C@@H](N2C=NC3=C2N=CN=C3N)[C@H](O)[C@@H]1OP(=O)([O-])[O-])[C@@H](O)C(=O)NCCC(=O)NCCS
- Tetradecenoylcarnitine(9) (MNXM744589; biggM:M02976), C21H39NO4, charge 0, SMILES CCCC/C=C\CCCCCCCC(=O)OC(CC(=O)[O-])C[N+](C)(C)C

The same reaction in each source database:
- BiGG HMR_2620 (Carnitine O-Palmitoyltransferase): Coenzyme A + Tetradecenoylcarnitine(9) = L-Carnitine + 5Z-Tetradecenoyl Coenzyme A
- BiGG HMR_2622 (Carnitine O-Acetyltransferase): Coenzyme A + Tetradecenoylcarnitine(9) = L-Carnitine + 5Z-Tetradecenoyl Coenzyme A
